Signaling pathway of BCL-2
Application of phototherapeutic-based nanoparticles in colorectal cancer. Jiaxin Yan, et al. Int J Biol Sci. 2021;17(5):1361-1381. PMC8040477, F3

Signaling pathway of BCL-2. Under the pressure, the expression of BH3 increased, which further blocked the expression of Bcl-2, inactivated Bax/Bak, and resulted in the closure of MOMP and apoptosis

Automatic matches of the figure's words to Homo sapiens gene names (unchecked): BCL2, BAK1, BAX, MMP9, MMP15, MMP16, MMP17, MMP19, MMP24, MMP28, MMP21, MMP1, MMP2, MMP3, MMP7, MMP8, MMP10, MMP11, MMP12, MMP13, MMP14, MMP23B, MMP20, MMP27, MMP25
